Glucose
Cyprinus carpio, Comparative Toxicogenomics Database, MeSH D005947

Effects on cell and tissue processes:
- [Diethylhexyl Phthalate affects glucose metabolic process] which results in increased abundance of Glucose, in Follicular Fluid (PMID 39662688)
- [folpet affects glucose metabolic process] which results in increased abundance of Glucose, in Serum (PMID 36283647)
